Pathway figure: Multiomics Approach To Decipher the Origin of Chlorophyll Content in Virgin Olive Oil
Paper: Multiomics Approach To Decipher the Origin of Chlorophyll Content in Virgin Olive Oil. Carlos Quiles, et al. J Agric Food Chem. 2022 Mar 30;70(12):3807-3817. PMC8972264, F1

Caption: Schematic model of the chlorophyll metabolic pathway.
